Automatic matches of the figure's words to Homo sapiens gene names (unchecked): IL4R, ARG1, TLR4

Caption: High levels of polyamines in macrophages treated with IL-4 increase the expression of genes encoding markers of alternatively activated macrophages (AAM), independently of Arg1 activity. Conversely, polyamines inhibit the expression of proinflammatory (pro-inflam.) genes in LPS-stimulated macrophages. How IL-4 increases polyamine synthesis by an ODC-dependent pathway (X), but independently of arginase activity, remains to be determined.
Paper: Editorial: Orchestration of macrophage polarization by polyamines. Alain P. Gobert, et al. J Leukoc Biol. 2012 May;91(5):677-679. PMC3336771, F1
Pathway figure: Endogenous polyamines potentiate macrophage polarization
